MNXR173534: 22alpha-hydroxy-campest-4-en-3-one,NADPH:oxygen oxidoreductase (C-23-hydroxylating)

Reaction: (22S)-22-hydroxycampest-4-en-3-one + H(+) + O2 + NADPH = (22R,23R)-22,23-dihydroxycampest-4-en-3-one + NADP(+) + H2O
Mass and charge balanced.
Compounds:
- (22S)-22-hydroxycampest-4-en-3-one (MNXM1371528; chebi:72330), C28H46O2, charge 0, SMILES CC(C)[C@H](C)C[C@H](O)[C@@H](C)[C@H]1CC[C@H]2[C@@H]3CCC4=CC(=O)CC[C@]4(C)[C@H]3CC[C@]12C
- H(+) (MNXM1; mnx:PROTON), H, charge 1, SMILES [H+]
- O2 (MNXM735438; chebi:15379), O2, charge 0, SMILES O=O
- NADPH (MNXM738702; chebi:57783), C21H26N7O17P3, charge -4, SMILES NC(=O)C1=CN([C@@H]2O[C@H](COP(=O)([O-])OP(=O)([O-])OC[C@H]3O[C@@H](N4C=NC5=C4N=CN=C5N)[C@H](OP(=O)([O-])[O-])[C@@H]3O)[C@@H](O)[C@H]2O)C=CC1
- (22R,23R)-22,23-dihydroxycampest-4-en-3-one (MNXM1371908; chebi:80402), C28H46O3, charge 0, SMILES CC(C)[C@H](C)[C@@H](O)[C@H](O)[C@@H](C)[C@H]1CC[C@H]2[C@@H]3CCC4=CC(=O)CC[C@]4(C)[C@H]3CC[C@]12C
- NADP(+) (MNXM5; chebi:58349), C21H25N7O17P3, charge -3, SMILES NC(=O)C1=CC=C[N+]([C@@H]2O[C@H](COP(=O)([O-])OP(=O)([O-])OC[C@H]3O[C@@H](N4C=NC5=C4N=CN=C5N)[C@H](OP(=O)([O-])[O-])[C@@H]3O)[C@@H](O)[C@H]2O)=C1
- H2O (WATER; mnx:WATER), H2O, charge 0, SMILES [H]O[H]
EC numbers: 1.14.13.-; 1.14.13.112 (Transferred entry: 1.14.14.147)

The same reaction in each source database:
- ModelSEED rxn15701 (22alpha-hydroxy-campest-4-en-3-one,NADPH:oxygen oxidoreductase (C-23-hydroxylating); R07787): NADPH + O2 + H+ + 22alpha-Hydroxy-campest-4-en-3-one = H2O + NADP + (22R,23R)-22,23-Dihydroxy-campest-4-en-3-one
- ModelSEED rxn21915 (RXN-11530.v; 22alpha-hydroxy-campest-4-en-3-one,NADPH:oxygen oxidoreductase (C-23-hydroxylating)): NADPH + O2 + H+ + 22alpha-Hydroxy-campest-4-en-3-one = H2O + NADP + (22R,23R)-22,23-Dihydroxy-campest-4-en-3-one
